Rarb (MGI:MGI:97857)
Organism: Mus musculus
Type: Gene Ontology causal activity model

Annotated activities:
- Rarb has DNA-binding transcription factor activity [PMID 8152920]
- Rarb has RNA polymerase II transcription regulatory region sequence-specific DNA binding; input Rarb [PMID 1655807]
- Rarb acts causally upstream of or within glandular epithelial cell development (results in development of salivary gland) [PMID 7607067]
- Rarb acts causally upstream of or within ventricular cardiac muscle cell differentiation [PMID 9428411]
- Rarb acts causally upstream of or within retinal pigment epithelium development (results in development of pigmented retinal epithelium) [PMID 8681798]
- Rarb acts causally upstream of or within growth plate cartilage development (results in development of cartilage) [PMID 19389355]
- Rarb acts causally upstream of or within retina development in camera-type eye (results in development of retina) [PMID 8681798]
- Rarb acts causally upstream of or within positive regulation of transcription by RNA polymerase II (input Epo) [PMID 15766748]
- Rarb acts causally upstream of or within embryonic hindlimb morphogenesis (results in morphogenesis of hindlimb) [PMID 10075839]
- Rarb acts causally upstream of or within bone development (results in development of cervical vertebra) [PMID 7607067]
- Rarb acts causally upstream of or within positive regulation of transcription by RNA polymerase II (input Pou5f1) [PMID 7823919]
- Rarb acts causally upstream of or within negative regulation of apoptotic process (part of outflow tract morphogenesis; occurs in cardiac mesenchymal cell) [PMID 9659935]
- Rarb acts causally upstream of or within negative regulation of cartilage development [PMID 10684250]
- Rarb acts causally upstream of or within positive regulation of transcription by RNA polymerase II [PMID 1313565]
- Rarb acts causally upstream of or within negative regulation of transcription by RNA polymerase II (input Pou5f1) [PMID 8152920]
- Rarb acts causally upstream of or within glandular epithelial cell development (results in development of intraorbital lacrimal gland) [PMID 7607067]
- Rarb acts causally upstream of or within neurogenesis [PMID 18443282]
- Rarb acts causally upstream of or within negative regulation of apoptotic process (part of retina layer formation) [PMID 8681798]
- Rarb acts causally upstream of or within positive regulation of apoptotic process (occurs in perioptic mesenchyme) [PMID 16207763]
- Rarb acts causally upstream of or within negative regulation of chondrocyte differentiation [PMID 10684250]
- Rarb acts causally upstream of or within ureteric bud development [PMID 12195422]
- Rarb acts causally upstream of or within multicellular organism growth [PMID 19389355]
- Rarb acts causally upstream of or within outflow tract septum morphogenesis (results in morphogenesis of outflow tract) [PMID 9659935]
- Rarb acts causally upstream of or within embryonic eye morphogenesis [PMID 16207763]
- Rarb acts causally upstream of or within striatum development (results in development of corpus striatum) [PMID 18443282]
- Rarb acts causally upstream of or within positive regulation of cell population proliferation (part of retina layer formation) [PMID 8681798]
- Rarb acts causally upstream of or within positive regulation of programmed cell death [PMID 10075839]
- Rarb acts causally upstream of or within negative regulation of cell population proliferation [PMID 10075839]
- Rarb has sequence-specific DNA binding; input Pou5f1 [PMID 7823919]